L-leucine biosynthesis in Acetivibrio thermocellus (strain ATCC 27405 / DSM 1237 / JCM 9322 / NBRC 103400 / NCIMB 10682 / NRRL B-4536 / VPI 7372) (Clostridium thermocellum)

Class: Amino-acid biosynthesis

Sub-pathway: L-leucine from 3-methyl-2-oxobutanoate
Step 1 of 4: 2-isopropylmalate synthase, gene leuA (Cthe_1391), UniProt A3DF94, EC 2.3.3.13
  3-methyl-2-oxobutanoate + acetyl-CoA + H2O = (2S)-2-isopropylmalate + CoA + H(+) [RHEA:21524]
  Cofactors: Mn(2+)
  Location: Cytoplasm
  Evidence for the pathway: by sequence model
Step 2 of 4: 3-isopropylmalate dehydratase large subunit, gene leuC (Cthe_2211), UniProt A3DHI4, EC 4.2.1.33
  (2R,3S)-3-isopropylmalate = (2S)-2-isopropylmalate [RHEA:32287]
  Cofactors: [4Fe-4S] cluster
  Evidence for the pathway: by sequence model
